Caption: Overview of the metabolic pathway of lactate and acetate production in L. bulgaricus. The red arrows indicated proteins were down-regulated by ccpA inactivation in L. bulgaricus, as observed at the protein level and transcriptomic level. The green arrows indicated proteins that were up-regulated. Pfk 6-phosphofructokinase, Pgk phosphoglycerate kinase, Pyk pyruvate kinase, LdhA d-lactate dehydrogenase, Pox pyruvate oxidase, Ack acetate kinase
Paper: Effects of ccpA gene deficiency in Lactobacillus delbrueckii subsp. bulgaricus under aerobic conditions as assessed by proteomic analysis. Guofang Zhang, et al. Microb Cell Fact. 2020;19:9. PMC6956489, F5
Pathway figure: Metabolic pathway of lactate and acetate production in L
